Reaction: NADH (MNXM10) + Oxidized rubredoxin (MNXM1137147) = Reduced rubredoxin (MNXM1137146) + NAD(+) (MNXM8)
Not balanced or not checked.

The same reaction in each source database:
- SABIO-RK: NAD+ + Reduced rubredoxin = NADH + H+ + Oxidized rubredoxin

Names: rubredoxin--NAD(+) reductase
EC numbers: 1.18.1.1 (rubredoxin--NAD(+) reductase)
Source identifiers: SABIO-RK 2039
MetaNetX MNXR195361
